EC 2.7.11.10: IkappaB kinase (BRENDA) (part 7 of 7)

Siddiqui, M.A.; Badruddeen, M.A.; Akhtar, J.; Uddin M S, S.; Irfan Khan, M.; Khalid, M. Molecular mechanism of interactions between chrysin and I-kappa-B kinase epsilon (IKKe)/tank binding kinase-1(TBK1) Cell-based assay and in silico molecular docking studies (2020), J. Biomol. Struct. Dyn., 38, 589-596 .
Organisms: Homo sapiens
Protein: IKBKE (Q14164)
Natural substrates and products: ATP + [IkappaB protein] -> ADP + [IkappaB phosphoprotein]
Inhibitors (-): chrysin (chrysin interacts weakly with the I-kappa-B kinase epsilon binding site and inhibits the enzyme at doses higher than 0.06 mM)
Function: physiological function (the enzyme is responsible for production of pro inflammatory cytokine and suppression of energy expenditure genes, finally causing insulin resistance and obesity)
Expression: up-regulated (I-kappa-B kinase epsilon expression is induced by polyinosinic-polycytidylic acid)
Names used: I-kappa-B kinase epsilon; IKKe

Anthony, N.G.; Baiget, J.; Berretta, G.; Boyd, M.; Breen, D.; Edwards, J.; Gamble, C.; Gray, A.I.; Harvey, A.L.; Hatziieremia, S.; Ho, K.H.; Huggan, J.K.; Lang, S.; Llona-Minguez, S.; Luo, J.L.; McIntosh, K.; Paul, A.; Plevin, R.J.; Robertson, M.N.; Scott, R.; Suckling, C.J.; Sutcliffe, O.B.; Young, L.C.; Mackey, S.P. Inhibitory kappa B kinase alpha (IKKalpha) inhibitors that recapitulate their selectivity in cells against isoform-related biomarkers (2017), J. Med. Chem., 60, 7043-7066 .
Organisms: Homo sapiens
Protein: IKBKB (O14920), CHUK (O15111)
Natural substrates and products: ATP + [IkappaB protein] -> ADP + [IkappaB phosphoprotein]
Metals and ions: Mg2+ (20 mM used in assay conditions)
Inhibitors (-): (1R,4R)-4-(2-amino-7H-pyrrolo[2,3-d]pyrimidin-4-ylamino)-cyclohexanol; (R)-2-amino-4-(2-(hydroximethyl)pyrrolidin-1-yl)-7H-pyrrolo[2,3-d]pyrimidine-5-carbonitrile; (R)-2-amino-4-(3-hydroxypyrrolidin-1-yl)-7H-pyrrolo[2,3-d]-pyrimidine-5-carbonitrile; (S)-2-amino-4-(2-(hydroximethyl)pyrrolidin-1-yl)-7H-pyrrolo[2,3-d]pyrimidine-5-carbonitrile; 1-(2-amino-5-cyano-7H-pyrrolo[2,3-d]pyrimidin-4-yl)piperidine-4-sulfonamide; 2,4-diamino-7H-pyrrolo[2,3-d]pyrimidine-5-carbonitrile; 2-(2-amino-5-cyano-7H-pyrrolo[2,3-d]pyrimidin-4-yl)-benzenesulfonamide; 2-(2-amino-5-cyano-7H-pyrrolo[2,3-d]pyrimidin-4-yl)benzamide; 2-amino-4-((1R,2S,3R,4S)-2,3,4-trihydroxycyclopentylamino)-7H-pyrrolo[2,3-d]pyrimidine-5-carbonitrile; 2-amino-4-((1R,4R)-4-hydroxycyclohexylamino)-7H-pyrrolo[2,3-d]pyrimidine-5-carbonitrile; 2-amino-4-((1R,4R)-4-hydroxycyclohexylamino)-7H-pyrrolo[2,3-d]pyrimidine-5-carboxamide; 2-amino-4-((1RS,2SR,3RS)-2,3-dihydroxycyclopentylamino)-7H-pyrrolo[2,3-d]pyrimidine-5-carbonitrile; 2-amino-4-((cyclopropylmethyl)amino)-7H-pyrrolo[2,3-d]-pyrimidine-5-carbonitrile; 2-amino-4-(2-(hydroxymethyl)phenyl)-7H-pyrrolo[2,3-d]- pyrimidine-5-carbonitrile; 2-amino-4-(2-fluorophenyl)-7H-pyrrolo[2,3-d]pyrimidine-5-carbonitrile; 2-amino-4-(2-hydroxyethylamino)-7H-pyrrolo[2,3-d]pyrimidine-5-carbonitrile; 2-amino-4-(2-hydroxyphenyl)-77H-pyrrolo[2,3-d]pyrimidine-5-carbonitrile; 2-amino-4-(2-morpholinoethylamino)-7H-pyrrolo[2,3-d]-pyrimidine-5-carbonitrile; 2-amino-4-(3-(hydroxymethyl)phenyl)-7H-pyrrolo[2,3-d]-pyrimidine-5-carbonitrile; 2-amino-4-(3-fluorophenyl)-7H-pyrrolo[2,3-d]pyrimidine-5-carbonitrile; 2-amino-4-(3-hydroxypropylamino)-7H-pyrrolo[2,3-d]-pyrimidine-5-carbonitrile; 2-amino-4-(3-hydroyphenyl)-7H-pyrrolo[2,3-d]pyrimidine-5-carbonitrile; 2-amino-4-(4-(2-hydroxyethyl)piperazin-1-yl)-7H-pyrrolo[2,3-d]-pyrimidine-5-carbonitrile; 2-amino-4-(4-(methylsulfonyl)phenyl)-7H-pyrrolo[2,3-d]-pyrimidine-5-carbonitrile; 2-amino-4-(4-fluorophenyl)-7H-pyrrolo[2,3-d]pyrimidine-5-carbonitrile; 2-amino-4-(4-hydroxymethyl)phenyl-7H-pyrrolo[2,3-d]-pyrimidine-5-carbonitrile; 2-amino-4-(4-hydroxyphenyl)-7H-pyrrolo[2,3-d]pyrimdine-5-carbonitrile; 2-amino-4-(4-methylpiperazin-1-yl)-7H-pyrrolo[2,3-d]-pyrimidine-5-carbonitrile; 2-amino-4-(4-phenylpiperazin-1-yl)-7H-pyrrolo[2,3-d]-pyrimidine-5-carbonitrile; 2-amino-4-(benzylamino)-7H-pyrrolo[2,3-d]pyrimidine-5-carbonitrile; 2-amino-4-(cyclohexyl(2-hydroxyethyl)amino)-7H-pyrrolo[2,3-d]-pyrimidine-5-carbonitrile; 2-amino-4-(cyclohexylamino)-7H-pyrrolo[2,3-d]pyrimidine-5-carbonitrile; 2-amino-4-(cyclohexylmethylamino)-7H-pyrrolo[2,3-d]-pyrimidine-5-carbonitrile; 2-amino-4-(methylamino)-7H-pyrrolo[2,3-d]pyrimidine-5-carbonitrile; 2-amino-4-(phenylamino)-7H-pyrrolo[2,3-d]pyrimidine-5-carbonitrile; 2-amino-4-(piperidin-1-yl)-7H-pyrrolo[2,3-d]pyrimidine-5-carbonitrile; 2-amino-4-chloro-7H-pyrrolo[2,3-d]pyrimidine-5-carbonitrile; 2-amino-4-morpholino-7H-pyrrolo[2,3-d]pyrimidine-5-carbonitrile; 2-amino-4-phenyl-7H-pyrrolo[2,3-d]pyrimidine-5-carbonitrile; 3-(2-amino-5-cyano-7H-pyrrolo[2,3-d]pyrimdin-4-yl)benzamide; 3-(2-amino-5-cyano-7H-pyrrolo[2,3-d]pyrimidin-4-yl)-benzenesulfonamide; 4-((2-amino-5-cyano-7H-pyrrolo[2,3-d]pyrimidin-4-yl)amino)-benzenesulfonamide; 4-((2-amino-5-cyano-7H-pyrrolo[2,3-d]pyrimidin-4-yl)amino)-benzoic acid; 4-(2-amino-5-cyano-7H-pyrrolo[2,3-d]pyrimdin-4-yl)benzamide; 4-(2-amino-5-cyano-7H-pyrrolo[2,3-d]pyrimidin-4-yl)-benzenesulfonamide; 4-(2-amino-5-cyano-7H-pyrrolo[2,3-d]pyrimidin-4-yl)-N-(p-tolyl)-benzenesulfonamide; 4-(2-amino-5-cyano-7H-pyrrolo[2,3-d]pyrimidin-4-yl)-N-methylbenzenesulfonamide; 4-(2-amino-7H-pyrrol[2,3-d]pyrimidin-4-yl)benzenesulfonamide; 4-(5-cyano-7H-pyrrolo[2,3-d]pyrimidin-4-yl)benzenesulfonamide; 4-(7H-pyrrolo[2,3-d]pyrimidin-4-yl)benzenesulfonamide; 4-(piperidin-1-yl)-7H-pyrrolo[2,3-d]pyrimidin-2-amine; 4-chloro-7H-pyrrolo[2,3-d]pyrimidin-2-amine; N-(4-(2-amino-5-cyano-7H-pyrrolo[2,3-d]pyrimidin-4-yl)phenyl)-methanesulfonamide; N4-cyclohexyl-5-(trifluoromethyl)-7H-pyrrolo[2,3-d]pyrimidine-2,4-diamine
Inhibitors (-): N4-cyclohexyl-7H-pyrrolo[2,3-d]pyrimidine-2,4-diamine
IC50: 0.00008 mM for 4-(2-amino-5-cyano-7H-pyrrolo[2,3-d]pyrimidin-4-yl)-benzenesulfonamide (at pH 7.5 and 30°C); 0.0001 mM for 4-(2-amino-5-cyano-7H-pyrrolo[2,3-d]pyrimidin-4-yl)-N-methylbenzenesulfonamide (at pH 7.5 and 30°C); 0.0003 mM for 2-amino-4-(4-(methylsulfonyl)phenyl)-7H-pyrrolo[2,3-d]-pyrimidine-5-carbonitrile (at pH 7.5 and 30°C); 0.0004 mM for N-(4-(2-amino-5-cyano-7H-pyrrolo[2,3-d]pyrimidin-4-yl)phenyl)-methanesulfonamide (at pH 7.5 and 30°C); 0.00061 mM for 4-(2-amino-7H-pyrrol[2,3-d]pyrimidin-4-yl)benzenesulfonamide (at pH 7.5 and 30°C); 0.00065 mM for 2-amino-4-(4-hydroxymethyl)phenyl-7H-pyrrolo[2,3-d]-pyrimidine-5-carbonitrile (at pH 7.5 and 30°C); 0.0008 mM for 2-amino-4-((1R,2S,3R,4S)-2,3,4-trihydroxycyclopentylamino)-7H-pyrrolo[2,3-d]pyrimidine-5-carbonitrile (at pH 7.5 and 30°C); 0.001 mM for 2-amino-4-((1RS,2SR,3RS)-2,3-dihydroxycyclopentylamino)-7H-pyrrolo[2,3-d]pyrimidine-5-carbonitrile (at pH 7.5 and 30°C); 0.001 mM for 4-(2-amino-5-cyano-7H-pyrrolo[2,3-d]pyrimidin-4-yl)-benzenesulfonamide (at pH 7.5 and 30°C); 0.0014 mM for 4-(2-amino-5-cyano-7H-pyrrolo[2,3-d]pyrimidin-4-yl)-N-(p-tolyl)-benzenesulfonamide (at pH 7.5 and 30°C); 0.0014 mM for 4-(2-amino-5-cyano-7H-pyrrolo[2,3-d]pyrimidin-4-yl)-N-methylbenzenesulfonamide (at pH 7.5 and 30°C); 0.0015 mM for 4-(7H-pyrrolo[2,3-d]pyrimidin-4-yl)benzenesulfonamide (at pH 7.5 and 30°C); 0.0016 mM for 2-amino-4-(2-hydroxyethylamino)-7H-pyrrolo[2,3-d]pyrimidine-5-carbonitrile (at pH 7.5 and 30°C); 0.0016 mM for 2-amino-4-(4-hydroxyphenyl)-7H-pyrrolo[2,3-d]pyrimdine-5-carbonitrile (at pH 7.5 and 30°C); 0.0017 mM for 2-amino-4-phenyl-7H-pyrrolo[2,3-d]pyrimidine-5-carbonitrile (at pH 7.5 and 30°C); 0.0017 mM for N-(4-(2-amino-5-cyano-7H-pyrrolo[2,3-d]pyrimidin-4-yl)phenyl)-methanesulfonamide (at pH 7.5 and 30°C); 0.0018 mM for 2-amino-4-(cyclohexylamino)-7H-pyrrolo[2,3-d]pyrimidine-5-carbonitrile (at pH 7.5 and 30°C); 0.002 mM for 2-amino-4-((1R,4R)-4-hydroxycyclohexylamino)-7H-pyrrolo[2,3-d]pyrimidine-5-carbonitrile (at pH 7.5 and 30°C); 0.002 mM for 2-amino-4-(2-fluorophenyl)-7H-pyrrolo[2,3-d]pyrimidine-5-carbonitrile (at pH 7.5 and 30°C); 0.0021 mM for 4-(5-cyano-7H-pyrrolo[2,3-d]pyrimidin-4-yl)benzenesulfonamide (at pH 7.5 and 30°C); 0.0023 mM for 2-amino-4-(4-hydroxymethyl)phenyl-7H-pyrrolo[2,3-d]-pyrimidine-5-carbonitrile (at pH 7.5 and 30°C); 0.0024 mM for 2-amino-4-(3-hydroyphenyl)-7H-pyrrolo[2,3-d]pyrimidine-5-carbonitrile (at pH 7.5 and 30°C); 0.0024 mM for 2-amino-4-(4-(methylsulfonyl)phenyl)-7H-pyrrolo[2,3-d]-pyrimidine-5-carbonitrile (at pH 7.5 and 30°C); 0.0025 mM for (R)-2-amino-4-(2-(hydroximethyl)pyrrolidin-1-yl)-7H-pyrrolo[2,3-d]pyrimidine-5-carbonitrile (at pH 7.5 and 30°C); 0.0025 mM for 4-(7H-pyrrolo[2,3-d]pyrimidin-4-yl)benzenesulfonamide (at pH 7.5 and 30°C); 0.0029 mM for 4-(2-amino-7H-pyrrol[2,3-d]pyrimidin-4-yl)benzenesulfonamide (at pH 7.5 and 30°C); 0.0031 mM for (S)-2-amino-4-(2-(hydroximethyl)pyrrolidin-1-yl)-7H-pyrrolo[2,3-d]pyrimidine-5-carbonitrile (at pH 7.5 and 30°C); 0.0036 mM for 2-amino-4-((1R,2S,3R,4S)-2,3,4-trihydroxycyclopentylamino)-7H-pyrrolo[2,3-d]pyrimidine-5-carbonitrile (at pH 7.5 and 30°C); 0.0038 mM for 2-amino-4-(3-hydroyphenyl)-7H-pyrrolo[2,3-d]pyrimidine-5-carbonitrile (at pH 7.5 and 30°C); 0.004 mM for 2-amino-4-(3-(hydroxymethyl)phenyl)-7H-pyrrolo[2,3-d]-pyrimidine-5-carbonitrile (at pH 7.5 and 30°C); 0.004 mM for 2-amino-4-chloro-7H-pyrrolo[2,3-d]pyrimidine-5-carbonitrile (at pH 7.5 and 30°C); 0.0053 mM for 1-(2-amino-5-cyano-7H-pyrrolo[2,3-d]pyrimidin-4-yl)piperidine-4-sulfonamide (at pH 7.5 and 30°C); 0.0053 mM for 2-amino-4-(benzylamino)-7H-pyrrolo[2,3-d]pyrimidine-5-carbonitrile (at pH 7.5 and 30°C); 0.0053 mM for 2-amino-4-(piperidin-1-yl)-7H-pyrrolo[2,3-d]pyrimidine-5-carbonitrile (at pH 7.5 and 30°C); 0.0053 mM for 3-(2-amino-5-cyano-7H-pyrrolo[2,3-d]pyrimidin-4-yl)-benzenesulfonamide (at pH 7.5 and 30°C); 0.0059 mM for 1-(2-amino-5-cyano-7H-pyrrolo[2,3-d]pyrimidin-4-yl)piperidine-4-sulfonamide (at pH 7.5 and 30°C)
IC50: 0.0059 mM for 3-(2-amino-5-cyano-7H-pyrrolo[2,3-d]pyrimidin-4-yl)-benzenesulfonamide (at pH 7.5 and 30°C); 0.006 mM for (R)-2-amino-4-(3-hydroxypyrrolidin-1-yl)-7H-pyrrolo[2,3-d]-pyrimidine-5-carbonitrile (at pH 7.5 and 30°C); 0.0077 mM for 2-amino-4-(3-fluorophenyl)-7H-pyrrolo[2,3-d]pyrimidine-5-carbonitrile (at pH 7.5 and 30°C); 0.0098 mM for 2-amino-4-(3-(hydroxymethyl)phenyl)-7H-pyrrolo[2,3-d]-pyrimidine-5-carbonitrile (at pH 7.5 and 30°C); 0.01 mM for 2-amino-4-(4-fluorophenyl)-7H-pyrrolo[2,3-d]pyrimidine-5-carbonitrile (at pH 7.5 and 30°C); 0.01 mM for 4-((2-amino-5-cyano-7H-pyrrolo[2,3-d]pyrimidin-4-yl)amino)-benzenesulfonamide (at pH 7.5 and 30°C); 0.0121 mM for 2-amino-4-(3-hydroxypropylamino)-7H-pyrrolo[2,3-d]-pyrimidine-5-carbonitrile (at pH 7.5 and 30°C); 0.013 mM for 2-amino-4-(methylamino)-7H-pyrrolo[2,3-d]pyrimidine-5-carbonitrile (at pH 7.5 and 30°C); 0.013 mM for 2-amino-4-(phenylamino)-7H-pyrrolo[2,3-d]pyrimidine-5-carbonitrile (at pH 7.5 and 30°C); 0.015 mM for 2-amino-4-(2-hydroxyphenyl)-77H-pyrrolo[2,3-d]pyrimidine-5-carbonitrile (at pH 7.5 and 30°C); 0.016 mM for 2-amino-4-((cyclopropylmethyl)amino)-7H-pyrrolo[2,3-d]-pyrimidine-5-carbonitrile (at pH 7.5 and 30°C); 0.016 mM for 4-(2-amino-5-cyano-7H-pyrrolo[2,3-d]pyrimdin-4-yl)benzamide (at pH 7.5 and 30°C); 0.016 mM for 4-(2-amino-5-cyano-7H-pyrrolo[2,3-d]pyrimidin-4-yl)-N-(p-tolyl)-benzenesulfonamide (at pH 7.5 and 30°C); 0.02 mM for 2-amino-4-(4-hydroxyphenyl)-7H-pyrrolo[2,3-d]pyrimdine-5-carbonitrile (at pH 7.5 and 30°C); 0.02 mM for 2-amino-4-morpholino-7H-pyrrolo[2,3-d]pyrimidine-5-carbonitrile (IC50 above 0.03 mM, at pH 7.5 and 30°C); 0.03 mM for 2,4-diamino-7H-pyrrolo[2,3-d]pyrimidine-5-carbonitrile (IC50 above 0.03 mM, at pH 7.5 and 30°C); 0.03 mM for (1R,4R)-4-(2-amino-7H-pyrrolo[2,3-d]pyrimidin-4-ylamino)-cyclohexanol (IC50 above 0.03 mM, at pH 7.5 and 30°C); 0.03 mM for (R)-2-amino-4-(2-(hydroximethyl)pyrrolidin-1-yl)-7H-pyrrolo[2,3-d]pyrimidine-5-carbonitrile (IC50 above 0.03 mM, at pH 7.5 and 30°C); 0.03 mM for (R)-2-amino-4-(3-hydroxypyrrolidin-1-yl)-7H-pyrrolo[2,3-d]-pyrimidine-5-carbonitrile (IC50 above 0.03 mM, at pH 7.5 and 30°C); 0.03 mM for (S)-2-amino-4-(2-(hydroximethyl)pyrrolidin-1-yl)-7H-pyrrolo[2,3-d]pyrimidine-5-carbonitrile (IC50 above 0.03 mM, at pH 7.5 and 30°C); 0.03 mM for 2-(2-amino-5-cyano-7H-pyrrolo[2,3-d]pyrimidin-4-yl)-benzenesulfonamide (IC50 above 0.03 mM, at pH 7.5 and 30°C); 0.03 mM for 2-(2-amino-5-cyano-7H-pyrrolo[2,3-d]pyrimidin-4-yl)benzamide (IC50 above 0.03 mM, at pH 7.5 and 30°C); 0.03 mM for 2-amino-4-((1R,4R)-4-hydroxycyclohexylamino)-7H-pyrrolo[2,3-d]pyrimidine-5-carbonitrile (IC50 above 0.03 mM, at pH 7.5 and 30°C); 0.03 mM for 2-amino-4-((1R,4R)-4-hydroxycyclohexylamino)-7H-pyrrolo[2,3-d]pyrimidine-5-carboxamide (IC50 above 0.03 mM, at pH 7.5 and 30°C); 0.03 mM for 2-amino-4-((1RS,2SR,3RS)-2,3-dihydroxycyclopentylamino)-7H-pyrrolo[2,3-d]pyrimidine-5-carbonitrile (IC50 above 0.03 mM, at pH 7.5 and 30°C); 0.03 mM for 2-amino-4-((cyclopropylmethyl)amino)-7H-pyrrolo[2,3-d]-pyrimidine-5-carbonitrile (IC50 above 0.03 mM, at pH 7.5 and 30°C); 0.03 mM for 2-amino-4-(2-(hydroxymethyl)phenyl)-7H-pyrrolo[2,3-d]- pyrimidine-5-carbonitrile (IC50 above 0.03 mM, at pH 7.5 and 30°C); 0.03 mM for 2-amino-4-(2-fluorophenyl)-7H-pyrrolo[2,3-d]pyrimidine-5-carbonitrile (IC50 above 0.03 mM, at pH 7.5 and 30°C); 0.03 mM for 2-amino-4-(2-hydroxyethylamino)-7H-pyrrolo[2,3-d]pyrimidine-5-carbonitrile (IC50 above 0.03 mM, at pH 7.5 and 30°C); 0.03 mM for 2-amino-4-(2-hydroxyphenyl)-77H-pyrrolo[2,3-d]pyrimidine-5-carbonitrile (IC50 above 0.03 mM, at pH 7.5 and 30°C); 0.03 mM for 2-amino-4-(2-morpholinoethylamino)-7H-pyrrolo[2,3-d]-pyrimidine-5-carbonitrile (IC50 above 0.03 mM, at pH 7.5 and 30°C); 0.03 mM for 2-amino-4-(3-fluorophenyl)-7H-pyrrolo[2,3-d]pyrimidine-5-carbonitrile (IC50 above 0.03 mM, at pH 7.5 and 30°C); 0.03 mM for 2-amino-4-(3-hydroxypropylamino)-7H-pyrrolo[2,3-d]-pyrimidine-5-carbonitrile (IC50 above 0.03 mM, at pH 7.5 and 30°C)
IC50: 0.03 mM for 2-amino-4-(4-(2-hydroxyethyl)piperazin-1-yl)-7H-pyrrolo[2,3-d]-pyrimidine-5-carbonitrile (IC50 above 0.03 mM, at pH 7.5 and 30°C); 0.03 mM for 2-amino-4-(4-fluorophenyl)-7H-pyrrolo[2,3-d]pyrimidine-5-carbonitrile (IC50 above 0.03 mM, at pH 7.5 and 30°C); 0.03 mM for 2-amino-4-(4-methylpiperazin-1-yl)-7H-pyrrolo[2,3-d]-pyrimidine-5-carbonitrile (IC50 above 0.03 mM, at pH 7.5 and 30°C); 0.03 mM for 2-amino-4-(4-phenylpiperazin-1-yl)-7H-pyrrolo[2,3-d]-pyrimidine-5-carbonitrile (IC50 above 0.03 mM, at pH 7.5 and 30°C); 0.03 mM for 2-amino-4-(benzylamino)-7H-pyrrolo[2,3-d]pyrimidine-5-carbonitrile (IC50 above 0.03 mM, at pH 7.5 and 30°C); 0.03 mM for 2-amino-4-(cyclohexyl(2-hydroxyethyl)amino)-7H-pyrrolo[2,3-d]-pyrimidine-5-carbonitrile (IC50 above 0.03 mM, at pH 7.5 and 30°C); 0.03 mM for 2-amino-4-(cyclohexylamino)-7H-pyrrolo[2,3-d]pyrimidine-5-carbonitrile (IC50 above 0.03 mM, at pH 7.5 and 30°C); 0.03 mM for 2-amino-4-(cyclohexylmethylamino)-7H-pyrrolo[2,3-d]-pyrimidine-5-carbonitrile (IC50 above 0.03 mM, at pH 7.5 and 30°C); 0.03 mM for 2-amino-4-(methylamino)-7H-pyrrolo[2,3-d]pyrimidine-5-carbonitrile (IC50 above 0.03 mM, at pH 7.5 and 30°C); 0.03 mM for 2-amino-4-(phenylamino)-7H-pyrrolo[2,3-d]pyrimidine-5-carbonitrile (IC50 above 0.03 mM, at pH 7.5 and 30°C); 0.03 mM for 2-amino-4-(piperidin-1-yl)-7H-pyrrolo[2,3-d]pyrimidine-5-carbonitrile (IC50 above 0.03 mM, at pH 7.5 and 30°C); 0.03 mM for 2-amino-4-chloro-7H-pyrrolo[2,3-d]pyrimidine-5-carbonitrile (IC50 above 0.03 mM, at pH 7.5 and 30°C); 0.03 mM for 2-amino-4-morpholino-7H-pyrrolo[2,3-d]pyrimidine-5-carbonitrile (IC50 above 0.03 mM, at pH 7.5 and 30°C); 0.03 mM for 2-amino-4-phenyl-7H-pyrrolo[2,3-d]pyrimidine-5-carbonitrile (IC50 above 0.03 mM, at pH 7.5 and 30°C); 0.03 mM for 3-(2-amino-5-cyano-7H-pyrrolo[2,3-d]pyrimdin-4-yl)benzamide (IC50 above 0.03 mM, at pH 7.5 and 30°C); 0.03 mM for 4-((2-amino-5-cyano-7H-pyrrolo[2,3-d]pyrimidin-4-yl)amino)-benzenesulfonamide (IC50 above 0.03 mM, at pH 7.5 and 30°C); 0.03 mM for 4-((2-amino-5-cyano-7H-pyrrolo[2,3-d]pyrimidin-4-yl)amino)-benzoic acid (IC50 above 0.03 mM, at pH 7.5 and 30°C); 0.03 mM for 4-(2-amino-5-cyano-7H-pyrrolo[2,3-d]pyrimdin-4-yl)benzamide (IC50 above 0.03 mM, at pH 7.5 and 30°C); 0.03 mM for 4-(5-cyano-7H-pyrrolo[2,3-d]pyrimidin-4-yl)benzenesulfonamide (IC50 above 0.03 mM, at pH 7.5 and 30°C); 0.03 mM for 4-(piperidin-1-yl)-7H-pyrrolo[2,3-d]pyrimidin-2-amine (IC50 above 0.03 mM, at pH 7.5 and 30°C); 0.03 mM for 4-chloro-7H-pyrrolo[2,3-d]pyrimidin-2-amine (IC50 above 0.03 mM, at pH 7.5 and 30°C); 0.03 mM for N4-cyclohexyl-5-(trifluoromethyl)-7H-pyrrolo[2,3-d]pyrimidine-2,4-diamine (IC50 above 0.03 mM, at pH 7.5 and 30°C); 0.03 mM for N4-cyclohexyl-7H-pyrrolo[2,3-d]pyrimidine-2,4-diamine (IC50 above 0.03 mM, at pH 7.5 and 30°C)
Source tissue: U2-OS cell
Post-translational modification: phosphoprotein
Names used: IKKalpha; IKKbeta; inhibitory kappa B kinase alpha; inhibitory kappa B kinase beta

Al-Shaer, M.A.; Almazari, I.S.; Taha, M.O. Discovery of novel potent nuclear factor kappa-B inhibitors (IKK-beta) via extensive ligand-based modeling and virtual screening (2017), J. Mol. Recognit., 30, e2604 .
Organisms: Homo sapiens
Protein: IKBKB (O14920)
Natural substrates and products: ATP + [IkappaB protein] -> ADP + [IkappaB phosphoprotein]
Inhibitors (-): 1-[(3,4,5-trimethoxyphenyl)methyl]-1,2,3,4-tetrahydroisoquinoline-6,7-diol (NCI0288748, 65% inhibition at 0.1 mM); 1-[4-(1-hydroxynaphthalen-2-yl)-6-imino-3-methyl-6,7-dihydropyrazolo[3,4-d][1,3]thiazin-1(4H)-yl]-2-phenylethan-1-one (NCI0657381, 76% inhibition at 0.1 mM); 2-[[bis(2-hydroxyethyl)amino]methyl]-4-(2-methylbutan-2-yl)phenol (NCI0079692, 59% inhibition at 0.1 mM); 4-[6-[(2-hydroxyethyl)amino]-7-methyl-7,8-dihydro-2H,6H-[1,3]dioxolo[4,5-g][1]benzopyran-8-yl]-2,6-dimethoxyphenol (NCI0671177, 68% inhibition at 0.1 mM); 4-[N'-(4,6-dimethylpyrimidin-2-yl)carbamimidamido]-N-(phenylcarbamoyl)benzene-1-sulfonamide (NCI0107328, 94% inhibition at 0.1 mM); 6,6-dimethyl-1-[3-[3-(3-nitrophenoxy)propoxy]phenyl]-1,3,5-triazinane-2,4-diimine (NCI0111727, 75% inhibition at 0.1 mM); 7-(3-[[2-(3,5-dihydroxyphenyl)-2-hydroxyethyl]amino]propyl)-1,3-dimethyl-8-(morpholin-4-yl)-3,7-dihydro-1H-purine-2,6-dione (NCI0293897, 55% inhibition at 0.1 mM); lysyl-N-(4-methoxynaphthalen-2-yl)alaninamide (NCI0339925, 93% inhibition at 0.1 mM); N-(3-[2-imino-6-methyl-3-[(3-nitrophenyl)methyl]-4-oxo-1,2,3,4-tetrahydropyrimidin-5-yl]propyl)-4-methylbenzene-1-sulfonamide (NCI0211135, complete inhibition at 0.1 mM); N2-(2-chlorophenyl)-N-[6-[(2-chlorophenyl)sulfamoyl]-2-methyl-4-oxoquinazolin-3(4H)-yl]glycinamide (NCI0687760, 89% inhibition at 0.1 mM); TPCA-1
IC50: 0.000011 mM for 4-[N'-(4,6-dimethylpyrimidin-2-yl)carbamimidamido]-N-(phenylcarbamoyl)benzene-1-sulfonamide (at 37°C, pH not specified in the publication); 0.00326 mM for N-(3-[2-imino-6-methyl-3-[(3-nitrophenyl)methyl]-4-oxo-1,2,3,4-tetrahydropyrimidin-5-yl]propyl)-4-methylbenzene-1-sulfonamide (at 37°C, pH not specified in the publication); 0.01681 mM for lysyl-N-(4-methoxynaphthalen-2-yl)alaninamide (at 37°C, pH not specified in the publication)
Source tissue: breast epithelial cell; MCF-10A cell
Names used: IKK-beta; inhibitor kappa-B kinase-beta

Kwon, Y.; Choi, S.K.; Byeon, S.; Lee, Y.H. Involvement of inhibitor kappa B kinase 2 (IKK2) in the regulation of vascular tone (2018), Lab. Invest., 98, 1311-1319 .
Organisms: Rattus norvegicus
Protein: Ikbkb (Q9QY78)
Natural substrates and products: ATP + [MYPT1] -> ADP + [MYPT1 phosphoprotein] (the enzyme phosphorylates MYPT1 at Thr853)
Inhibitors (-): SC-514 (i.e. 4-amino-[2,3'-bithiophene]-5-carboxamide); TPCA-1 (i.e. 5-[(4-fluorophenyl)-2-ureido]thiophene-3-carboxamide)
Function: metabolism (inhibitor kappa B kinase 2 plays an essential role in the activation of nuclear factor kappa B); physiological function (inhibitor kappa B kinase 2 is involved in the vascular contraction through regulation of myosin light chain phosphatase activity by phosphorylating MYPT1 at Thr853 in rat mesenteric arteries)
Source tissue: artery (mesenteric artery)
Names used: IKK2; inhibitor kappa B kinase 2

Gao, F.; Shen, J.; Zhao, L.; Hao, Q.; Yang, Y. Curcumin alleviates lipopolysaccharide (LPS)-activated neuroinflammation via modulation of miR-199b-5p/IkappaB kinase beta (IKKbeta)/nuclear factor kappa B (NF-kappaB) pathway in microglia (2019), Med. Sci. Monit., 25, 9801-9810 .
Organisms: Mus musculus
Protein: Ikbkb (O88351)
Natural substrates and products: ATP + [IkappaB protein] -> ADP + [IkappaB phosphoprotein]
Function: malfunction (enzyme silencing abolishes miR-199b-5p-stimulated inflammatory cytokines production and nuclear factor-kappaB activation)
Expression: down-regulated (curcumin decreases enzyme IKKbeta expression in activated microglial cells)
Source tissue: BV-2 cell; microglia
Names used: IkappaB kinase beta; IKKbeta

Zheng, J.; Park, M.H.; Lee, H.P.; Hyun, B.K.; Chun, H.O.; Jung, S.H.; Seo, H.O.; Ham, Y.W.; Han, S.B.; Hong, J.T. A small molecule, (E)-2-methoxy-4-(3-(4-methoxyphenyl) prop-1-en-1-yl) phenol suppresses tumor growth via inhibition of IkappaB kinase beta in colorectal cancer in vivo and in vitro (2017), Oncotarget, 8, 91258-91269 .
Organisms: Homo sapiens
Protein: IKBKB (O14920)
Natural substrates and products: ATP + [IkappaB protein] -> ADP + [IkappaB phosphoprotein]
Inhibitors (-): (E)-2-methoxy-4-(3-(4-methoxyphenyl)prop-1-en-1-yl)phenol (the compound directly binds to the ATP binding site of the enzyme with a strong binding affinity)
Source tissue: CCD-18Co cell; colorectal cancer cell; HCT-116 cell; SW-480 cell
Variants: C99S (the mutation partially abolishes (E)-2-methoxy-4-(3-(4-methoxyphenyl)prop-1-en-1-yl)phenol-induced cell growth inhibition and enhances expression of death receptors 5 and 6)
Names used: IkappaB kinase beta; IKKbeta